Organism: Bos taurus
Type: enzyme
General function: Inorganic ion transport and metabolism

## Associated metabolites
Magnesium

Protein: Alkaline phosphatase (UniProt O77578, BMDBP00476, locus 2q45)